Koduru2022 - Lactobacillus fermentum ATCC 14931 (BioModels MODEL2210190004): Alanine, aspartate and glutamate metabolism
Organism: Limosilactobacillus fermentum ATCC 14931
15 reactions and 22 genes.

1. aromatic-amino-acid transaminase (Trp: aKG) (TRPTA), EC 2.6.1.27
   2-Oxoglutarate + L-Tryptophan <-> L-Glutamate + Indolepyruvate  (cytoplasm)
   Genes: COBRAProtein84 or COBRAProtein83

2. aspartate transaminase (ASPTA), EC 2.6.1.1
   2-Oxoglutarate + L-Aspartate <-> L-Glutamate + Oxaloacetate  (cytoplasm)
   Genes: COBRAProtein111 or COBRAProtein109 or COBRAProtein110

3. glutamine synthetase (GLNS), EC 6.3.1.2
   ATP + L-Glutamate + Ammonium -> ADP + L-Glutamine + H+ + Phosphate  (cytoplasm)
   Genes: COBRAProtein250

4. asparagine synthase (glutamine-hydrolysing) (ASNS1), EC 6.3.5.4
   L-Aspartate + ATP + L-Glutamine + H2O -> AMP + L-Asparagine + L-Glutamate + H+ + Diphosphate  (cytoplasm)
   Genes: COBRAProtein103 or COBRAProtein102 or COBRAProtein101

5. L-alanine transaminase (ALATA_L), EC 2.6.1.2
   2-Oxoglutarate + L-Alanine <-> L-Glutamate + Pyruvate  (cytoplasm)

6. alanine transaminase (ALATA_Lr), EC 2.6.1.30
   L-Alanine + Pyridoxal <-> H+ + Pyridoxamine + Pyruvate  (cytoplasm)

7. glutaminase (GLUN), EC 3.5.1.2
   L-Glutamine + H2O -> L-Glutamate + Ammonium  (cytoplasm)
   Genes: (COBRAProtein130 and COBRAProtein131) or (COBRAProtein132 and COBRAProtein133) or COBRAProtein514 or COBRAProtein64 or COBRAProtein149

8. aspartase racemase (ASPR), EC 5.1.1.13
   D-Aspartate <-> L-Aspartate  (cytoplasm)
   Genes: COBRAProtein108

9. argininosuccinate synthase (ARGSS), EC 6.3.4.5
   L-Aspartate + ATP + L-Citrulline -> AMP + N(omega)-(L-Arginino)succinate + H+ + Diphosphate  (cytoplasm)
   Genes: COBRAProtein96

10. aspartate carbamoyltransferase (ASPCT), EC 2.1.3.2
   L-Aspartate + Carbamoyl phosphate -> N-Carbamoyl-L-aspartate + H+ + Phosphate  (cytoplasm)
   Genes: COBRAProtein106

11. L-aspartate oxidase (ASPO1), EC 1.4.3.16
   L-Aspartate + H2O + O2 -> Hydrogen peroxide + Ammonium + Oxaloacetate  (cytoplasm)
   Genes: COBRAProtein467

12. L-aspartate oxidase (ASPO6), EC 1.4.3.16
   L-Aspartate + O2 -> Hydrogen peroxide + H+ + Iminoaspartate  (cytoplasm)
   Genes: COBRAProtein467

13. L-Aspartate ammonia-lyase (ASPT), EC 4.3.1.1
   L-Aspartate <-> Fumarate + Ammonium  (cytoplasm)
   Genes: COBRAProtein218

14. succinate-semialdehyde dehydrogenase (NAD) (SSALx), EC 1.2.1.24
   H2O + NAD+ + Succinic semialdehyde -> 2 H+ + NADH + Succinate  (cytoplasm)
   Genes: COBRAProtein466

15. succinate-semialdehyde dehydrogenase (NADP) (SSALy), EC 1.2.1.16
   H2O + NADP+ + Succinic semialdehyde -> 2 H+ + NADPH + Succinate  (cytoplasm)
   Genes: COBRAProtein466